One subsystem of Kluyveromyces_marxianus-GEM, a genome-scale metabolic model of Kluyveromyces marxianus: 6 reactions and 9 genes.

reaction | equation | compartment | EC | gene rule | PMID
(2S,3R)-3-hydroxybutane-1,2,3-tricarboxylate pyruvate-lyase (succinate-forming) | (2S,3R)-3-hydroxybutane-1,2,3-tricarboxylic acid <=> pyruvate + succinate | mitochondrion | 4.1.3.30 | ICL1 or ICL2 | -
propanoyl-CoA:oxaloacetate C-propanoyltransferase (thioester-hydrolysing, 1-carboxyethyl-forming); | 2-methylcitrate + coenzyme A + H+ <=> H2O + oxaloacetate + propionyl-CoA | cytoplasm | 2.3.3.5 | CIT1 or CIT3 | -
Propionyladenylate:CoA propionyltransferase | coenzyme A + propionyladenylate <=> AMP + H+ + propionyl-CoA | cytoplasm | 6.2.1.1, 6.2.1.17 | ACS1 or ACS2 | -
ATP:propanoate adenyltransferase | ATP + propanoate <=> diphosphate + propionyladenylate | cytoplasm | 6.2.1.1, 6.2.1.17 | ACS1 or ACS2 | -
2-Hydroxybutane-1,2,3-tricarboxylate hydro-lyase | 2-methylcitrate + 3 H+ => (Z)-but-2-ene-1,2,3-tricarboxylate + H2O | mitochondrion | 4.2.1.79 | PDH1 | -
(2S,3R)-3-Hydroxybutane-1,2,3-tricarboxylate hydro-lyase | (2S,3R)-3-hydroxybutane-1,2,3-tricarboxylic acid + 3 H+ <=> (Z)-but-2-ene-1,2,3-tricarboxylate + H2O | mitochondrion | 4.2.1.99 | ACO2a or ACO2b | -

Genes: ICL1, ICL2, ACS1, ACS2, CIT1, CIT3, PDH1, ACO2a, ACO2b

Subsystem: Propanoate metabolism